# (+)-Epicatechin
KEGG compound C09728
Also called: ent-Epicatechin

## Properties
* Formula: C15H14O6
* Exact mass: 290.0790
* Mol weight: 290.27

## Classification
* Lipids > PK  Polyketides > PK12 Flavonoids > PK1202 Flavans, Flavanols and Leucoanthocyanidins
* Phytochemical compounds > Flavonoids > Flavonoids > Flavan 3-ols

## Cross-references
* CAS: 35323-91-2
* PubChem: 11916
* ChEBI: 76125
* KNApSAcK: C00000957
* NIKKAJI: J21.709C
